MNXR169342: reaction in the MetaNetX namespace

Reaction: 2 reduced [adrenodoxin] (MNXM1091352) + 20S-hydroxycholecalciferol (MNXM162451) + O2 (MNXM735438) = 2 oxidized [adrenodoxin] (MNXM1091353) + 20S,24R-dihydroxycholecalciferol (MNXM163167) + H2O (WATER)
Not balanced or not checked.

The same reaction in each source database:
- Rhea 49204: 20S-hydroxycholecalciferol + 2 reduced [adrenodoxin] + O2 + 2 H(+) = 20S,24R-dihydroxycholecalciferol + 2 oxidized [adrenodoxin] + H2O
